Ortholog: plasminogen activator, urokinase receptor
KEGG ortholog K03985
Symbol: PLAUR, CD87

Pathways
* Complement and coagulation cascades (map04610)
* Proteoglycans in cancer (map05205)

Functional classification
* KEGG Orthology (KO) > Brite Hierarchies > Protein families: signaling and cellular processes > CD molecules
* KEGG Orthology (KO) > Brite Hierarchies > Protein families: signaling and cellular processes > Glycosylphosphatidylinositol (GPI)-anchored proteins
* CD molecules > Proteins
* Glycosylphosphatidylinositol (GPI)-anchored proteins > Receptors

Genes in model organisms
* Homo sapiens (human): PLAUR
* Mus musculus (house mouse): Plaur
* Rattus norvegicus (rat): Plaur

Cross-references
* GO: 0030377

References
* Roldan AL et al. Cloning and expression of the receptor for human urokinase plasminogen activator, a central molecule in cell surface, plasmin dependent proteolysis. EMBO J 9:467-74 (1990) PMID:1689240
* Czekay RP and Loskutoff DJ. Plasminogen activator inhibitors regulate cell adhesion through a uPAR-dependent mechanism. J Cell Physiol 220:655-63 (2009) doi:10.1002/jcp.21806
